A mathematical model

Component main
  values: R_T = 1, D = 0, A_1 = 0, A_2 = 0, k_0_on = 0 per second, k_0_off = 100 per second, k_Ca_on = 120 per second, k_Ca_off = 50 per second, f_0 = 50 per second, f_prime_0 = 400 per second, h = 8 per second, h_prime = 6 per second, g = 4 per second, n_H = 1, u = 1, w = 1, v = 1
  R_off = R_T - (D + A_1 + A_2)
  d(D)/dtime = k_on * R_off + f_prime * A_1 + g * A_2 - (k_off + f) * D
  d(A_1)/dtime = f * D + h_prime * A_2 - (f_prime + h) * A_1
  d(A_2)/dtime = h * A_1 - (h_prime + g) * A_2
  lambda_off = R_off / R_T
  lambda_on = (D + A_1 + A_2) / R_T
  lambda_D = D / R_T
  lambda_A_1 = A_1 / R_T
  lambda_A_2 = A_2 / R_T
  lambda_A2_cyc = A_2 / (D + A_1 + A_2)
  Ca = Ca_50 * 100
  Ca_50 = k_Ca_off / k_Ca_on
  F = 1 / (1 + (Ca / Ca_50)^(-n_H))
Component RU_rate_constant
  k_u_on = k_0_on + (k_Ca_on - k_0_on) * Ca / (Ca_50 + Ca)
  k_u_off = k_0_off + (k_Ca_off - k_0_off) * Ca / (Ca_50 + Ca)
Component RU_RU_interaction
  k_w_on = k_u_on * (1 + lambda_on * (u - 1))^2
  k_w_off = k_u_off * (u - lambda_on * (u - 1))^2
Component XB_XB_interaction
  f = f_0 * (1 + lambda_A_2 * (exp(v - 1) - 1))^2
  f_prime = f_prime_0 * (1 + lambda_A_2 * (exp(-(v - 1)) - 1))^2
Component XB_RU_interaction
  k_on = k_w_on * (1 + lambda_A_2 * (exp(w - 1) - 1))^2
  k_off = k_w_off * (1 + lambda_A_2 * (exp(-(w - 1)) - 1))^2

This is Different Myofilament Nearest-Neighbor Interactions Have Distinctive Effects on Contractile Behavior (CellML model, repository ModelEngineering/ExplorerSB).

Publication: PMID 10827989

This model runs in PCEnv and COR to recreate the published results. As described in the paper, this model simulates isometric conditions and has parameters for v,w, and u set to 1. This is the condition for no cooperativity, but changing these values allows for differing degrees of cooperativity. Ca activation is maximized, to mimic Table 2 in the paper.
Abstract: Cooperativity in contractile behavior of myofilament systems almost assuredly arises because of interactions between neighboring sites. These interactions may be of different kinds. Tropomyosin thin-filament regulatory units may have neighbors in steric blocking positions (off) or steric permissive positions (on). The position of these neighbors influence the tendency for the regulatory unit to assume the on or off state. Likewise, the tendency of a myosin cross-bridge to achieve a force-bearing state may be influenced by whether neighboring cross-bridges are in force-bearing states. Also, a cross-bridge in the force-bearing state may influence the tendency of a regulatory unit to enter the on state. We used a mathematical model to examine the influence of each of these three kinds of neighbor interactions on the steady-state force-pCa relation and on the dynamic force redevelopment process. Each neighbor interaction was unique in its effects on maximal Ca2+-activated force, position, and symmetry of the force-pCa curve and on the Hill coefficient. Also, each neighbor interaction had a distinctive effect on the time course of force development as assessed by its rate coefficient, kdev. These diverse effects suggest that variations in all three kinds of nearest-neighbor interactions may be responsible for a wide variety of currently unexplained observations of myofilament contractile behavior..
model diagram Schematic diagram of the Razumova et al model. (Left) Eight-state cross-bridge activation and cycling model. A segment of the thin filament is represented by the chain of three circles. The thin-filament regulatory unit is represented by the bar associated with the 3-circle chain. The regulatory unit is in the on state when the bar is above the 3-circle chain and in the off state when the bar is below the chain. The myosin cross-bridge is represented by the shaded ellipse with the coiled tail. The cross-bridge may be detached (D) or attached (A1, A2) to the thin filament. In isometric conditions, force bearing is by the post-power stroke A2 state. Calcium is bound to the regulatory unit by all states on the left half of the left panel and not bound to all states on the right half of the left panel. Superscripts indicate calcium-binding status. See text for definitions and detailed explanations. (Right) Reduced 4-state representation of 8-state model. Calcium binding and dissociation is now contained within the calcium dependence of the kon(Ca) and koff(Ca) rate coefficients. The complete original paper reference is cited below:
Different Myofilament Nearest-Neighbor Interactions Have Distinctive Effects on Contractile Behavior Maria V. Razumova, Anna E. Bukatina, Kenneth B. Campbell, 2000, Biophysical Journal , 78, 3120-3137. PubMed ID: 10827989